DNA de novo methylation and demethylation
DNA Methylation in Rice: Mechanisms, Regulatory Roles, and Beyond. Ting Li, et al. Int J Mol Sci. 2025 Sep;26(17). PMC12429608, F1

Mechanism of DNA de novo methylation and demethylation. (A) SHH1 exhibits preferential binds to demethylated H3K9me2, thereby facilitating the recruitment of DNA-dependent RNA Pol IV to a subset of RdDM loci through direct interaction with CLSY1 or CLSY2 chromatin remodeling factors. Pol IV and RDR2 form a holoenzyme that produces double-stranded precursor RNAs (P4R2 RNAs). These P4R2 RNAs undergo cleavage by DCL3 to produce 24-nt siRNA. One strand of the siRNA is subsequently bound and stabilized by AGO4 and AGO6 proteins. The siRNA-AGO complex is then recruited by Pol V transcripts through base pairing. SUVH2 and SUVH9, acting as methylcytosine binding proteins, bind to pre-existing methylcytosines, along with the DRD1-DMS3-RDM1 (DDR) complex. The siRNA-AGO complex, potentially in conjunction with other proteins, then recruits DRM2 to affect DNA methylation [52]. Reproduced with permission from Heng Zhang and Jian-Kang Zhu, Nature; published by Springer Nature, 2025. (B) DNA demethylation can occur passively during DNA replication. Active DNA demethylation is mediated by plant-specific DNA demethylases. The single-nucleotide gap will be filled with a unmethylated cytosine through BER pathway

Possible Homo sapiens genes, matched automatically to the figure's text: AGO4
